Sfa2 (sfa2, PA1663)

Organism: Pseudomonas aeruginosa PAO1
Location: Cytoplasmic
General function: protein secretion by the type VI secretion system, regulation of transcription, DNA-templated
Specific function: DNA binding, protein binding, transcription factor binding, sequence-specific DNA binding, ATP binding